Organism: Homo sapiens

Regulation collected from pathway and interaction resources:
- ETS1 (Protein C-ets-1) regulates transcription of [this gene product] [HOCOMOCO, PAZAR, DoRothEA confidence C; PMID 20019798]
- Binding partners, no direction known: FUZ [HINT, HPRD, HuRI, IntAct; PMID 33961781, 16189514, 32296183]; IMPDH2 [HuRI, IntAct; PMID 25416956, 32296183]

Intercellular roles and location: intracellular

Target: CPLANE2
Identifier: Q9BU20
Protein name: Ciliogenesis and planar polarity effector 2